Reaction: 8 NADH (MNXM10) + 9 acetyl-CoA (MNXM1104266) + 7 FADH2 (MNXM1105762) + 22 H(+) (MNXM1) = 7 FAD (MNXM1364149) + 8 CoA (MNXM727276) + (13Z)-octadecenoyl-CoA(4-) (MNXM744513) + 8 NAD(+) (MNXM8) + 8 H2O (WATER)
Mass and charge balanced.
Compounds:
- NADH (MNXM10; chebi:57945), C21H27N7O14P2, charge -2, SMILES NC(=O)C1=CN([C@@H]2O[C@H](COP(=O)([O-])OP(=O)([O-])OC[C@H]3O[C@@H](N4C=NC5=C4N=CN=C5N)[C@H](O)[C@@H]3O)[C@@H](O)[C@H]2O)C=CC1
- acetyl-CoA (MNXM1104266; chebi:57288), C23H34N7O17P3S, charge -4, SMILES CC(=O)SCCNC(=O)CCNC(=O)[C@H](O)C(C)(C)COP(=O)([O-])OP(=O)([O-])OC[C@H]1O[C@@H](N2C=NC3=C2N=CN=C3N)[C@H](O)[C@@H]1OP(=O)([O-])[O-]
- FADH2 (MNXM1105762; chebi:58307), C27H33N9O15P2, charge -2, SMILES CC1=CC2=C(C=C1C)N(C[C@H](O)[C@H](O)[C@H](O)COP(=O)([O-])OP(=O)([O-])OC[C@H]1O[C@@H](N3C=NC4=C3N=CN=C4N)[C@H](O)[C@@H]1O)C1=C(N2)C(=O)NC(=O)N1
- H(+) (MNXM1; mnx:PROTON), H, charge 1, SMILES [H+]
- FAD (MNXM1364149; chebi:57692), C27H33N9O15P2, charge 0, SMILES CC1=CC2=C(C=C1C)N(C[C@H](O)[C@H](O)[C@H](O)COP(=O)(O)OP(=O)(O)OC[C@H]1O[C@@H](N3C=NC4=C3N=CN=C4N)[C@H](O)[C@@H]1O)C1=NC(=O)NC(=O)C1=N2
- CoA (MNXM727276; chebi:57287), C21H32N7O16P3S, charge -4, SMILES CC(C)(COP(=O)([O-])OP(=O)([O-])OC[C@H]1O[C@@H](N2C=NC3=C2N=CN=C3N)[C@H](O)[C@@H]1OP(=O)([O-])[O-])[C@@H](O)C(=O)NCCC(=O)NCCS
- (13Z)-octadecenoyl-CoA(4-) (MNXM744513; chebi:232446), C39H64N7O17P3S, charge -4, SMILES CCCC/C=C\CCCCCCCCCCCC(=O)SCCNC(=O)CCNC(=O)[C@H](O)C(C)(C)COP(=O)([O-])OP(=O)([O-])OC[C@H]1O[C@@H](N2C=NC3=C2N=CN=C3N)[C@H](O)[C@@H]1OP(=O)([O-])[O-]
- NAD(+) (MNXM8; chebi:57540), C21H26N7O14P2, charge -1, SMILES NC(=O)C1=CC=C[N+]([C@@H]2O[C@H](COP(=O)([O-])OP(=O)([O-])OC[C@H]3O[C@@H](N4C=NC5=C4N=CN=C5N)[C@H](O)[C@@H]3O)[C@@H](O)[C@H]2O)=C1
- H2O (WATER; mnx:WATER), H2O, charge 0, SMILES [H]O[H]

The same reaction in each source database:
- BiGG: 9 Acetyl-CoA + 7 Flavin adenine dinucleotide reduced + 8 H+ + 8 Nicotinamide adenine dinucleotide - reduced = 8 Coenzyme A + 7 Flavin adenine dinucleotide oxidized + 8 H2O H2O + 8 Nicotinamide adenine dinucleotide + 13Z-Octadecenoyl Coenzyme A
- VMH: 8 Water + 8 Nicotinamide adenine dinucleotide + 8 Coenzyme A + 7 Flavin adenine dinucleotide oxidized + 13Z-Octadecenoyl Coenzyme A => 8 h + 8 Nicotinamide adenine dinucleotide - reduced + 9 Acetyl-CoA + 7 Flavin adenine dinucleotide reduced

Names: Enoyl Coenzyme A Hydratase

Source identifiers: BiGG HMR_3406, VMH HMR_3406
MetaNetX MNXR158685
